Echitamine
KEGG compound C09152

Properties:
  Formula: C22H29N2O4
  Exact mass: 385.2127
  Mol weight: 385.48

Cross-references:
  CAS: 6871-44-9
  PubChem: 11344
  ChEBI: 4751
  KNApSAcK: C00001715
  J-GLOBAL: J20.674A
